A drug

Properties:
Formula: C15H23N3O4S
Exact mass: 341.1409
Mol weight: 341.43

Efficacy:
Antidepressant, Antipsychotic, Anti-ulcerative, Dopamine receptor antagonist

Targets:
DRD2

Pathways of the targets:
Neuroactive ligand-receptor interaction (hsa04080)
Dopaminergic synapse (hsa04728)

Class:
Neuropsychiatric agent
DG01478  Dopamine antagonist
DG01474  Dopamine D2-receptor antagonist
DG03200  Antipsychotic agent
DG01941  Benzamide antipsychotic

Name of this drug: Sulpiride (JP19/USAN/INN)
KEGG drug D01226
Also called: Dogmatyl (TN)

Classification:
Anatomical Therapeutic Chemical (ATC) classification > N NERVOUS SYSTEM > N05 PSYCHOLEPTICS > N05A ANTIPSYCHOTICS > N05AL Benzamides > N05AL01 Sulpiride
Therapeutic category of drugs in Japan > 1  Agents affecting nervous system and sensory organs > 11  Agents affecting central nervous system > 117  Psychotropics > 1179  Others
Therapeutic category of drugs in Japan > 2  Agents affecting individual organs > 23  Digestive organ agents > 232  Peptic ulcer agents > 2329  Others
Drug groups > Neuropsychiatric agent > DG01478  Dopamine antagonist > DG01474  Dopamine D2-receptor antagonist
Drug groups > Neuropsychiatric agent > DG03200  Antipsychotic agent > DG01941  Benzamide antipsychotic
Target-based classification of drugs > G Protein-coupled receptors > Rhodopsin family > Dopamine > DRD2
Drugs listed in the Japanese Pharmacopoeia > Chemicals

Comment:
Benzamide derivative
Therapeutic category: 1179 2329
ATC code: N05AL01
Product: D01226<JP>

Cross-references:
CAS: 15676-16-1
PubChem: 7848289
ChEBI: 32168
LigandBox: D01226
J-GLOBAL: J3.446K
